Reaction: Benzyloxycarbonyl-Thr-Leu + 4-nitroaniline = Benzyloxycarbonyl-Thr-Leu-p-nitroanilide + H2O
Not balanced or not checked.

The same reaction in each source database:
- SABIO-RK: H2O + Benzyloxycarbonyl-Thr-Leu-p-nitroanilide = 4-Nitroaniline + Benzyloxycarbonyl-Thr-Leu

Names: subtilisin
EC numbers: 3.4.21.62 (subtilisin)
Source identifiers: SABIO-RK 13716
MetaNetX MNXR132267
